# Ribonucleoside-diphosphate reductase 1 subunit beta (nrdB, PA1155); also called Protein B2, Protein R2, Ribonucleotide reductase 1

Organism: Pseudomonas aeruginosa PAO1
General function: Involved in oxidoreductase activity
Specific function: Provides the precursors necessary for DNA synthesis. Catalyzes the biosynthesis of deoxyribonucleotides from the corresponding ribonucleotides. R2 contains the tyrosyl radical required for catalysis

## Reactions
dADP + Thioredoxin disulfide + Water <=> Thioredoxin + ADP
dUDP + Thioredoxin disulfide + Water <=> Thioredoxin + Uridine 5'-diphosphate
dGDP + Thioredoxin disulfide + Water <=> Guanosine diphosphate + Thioredoxin
dCDP + Thioredoxin disulfide + Water <=> Thioredoxin + CDP
2'-Deoxyribonucleoside diphosphate + Thioredoxin disulfide + Water <=> Ribonucleoside diphosphate + Thioredoxin
Guanosine diphosphate + reduced thioredoxin => oxidized thioredoxin + Water + dGDP
Adenosine diphosphate + reduced thioredoxin + ADP <=> Water + oxidized thioredoxin + dADP
CDP + reduced thioredoxin => Water + oxidized thioredoxin + dCDP
2'-deoxyribonucleoside diphosphate + thioredoxin disulfide + Water => ribonucleoside diphosphate + thioredoxin
ADP + Reduced Thioredoxin => dADP + Water + Oxidized Thioredoxin
Guanosine diphosphate + Reduced Thioredoxin => dGDP + Water + Oxidized Thioredoxin
CDP + Reduced Thioredoxin => dCDP + Water + Oxidized Thioredoxin
Reduced Thioredoxin + Uridine 5'-diphosphate => dUDP + Water + Oxidized Thioredoxin

## Metabolites
ADP; CDP; dADP; dCDP; dGDP; dUDP; Guanosine diphosphate; Thioredoxin; Uridine 5'-diphosphate; Water

## Gene Ontology
Function: binding; catalytic activity; cation binding; ion binding; metal ion binding; oxidoreductase activity; oxidoreductase activity, acting on CH or CH2 groups; oxidoreductase activity, acting on CH or CH2 groups, disulfide as acceptor; ribonucleoside-diphosphate reductase activity; transition metal ion binding
Process: cellular nitrogen compound metabolic process; deoxyribonucleoside diphosphate metabolic process; metabolic process; nitrogen compound metabolic process; nucleobase, nucleoside and nucleotide metabolic process; nucleobase, nucleoside, nucleotide and nucleic acid metabolic process; nucleoside diphosphate metabolic process; nucleoside phosphate metabolic process; nucleotide metabolic process; oxidation reduction